Organism: Pseudomonas aeruginosa PAO1
Location: Cell inner membrane; Multi-pass membrane protein
General function: Involved in heme-copper terminal oxidase activity
Specific function: Cytochrome o terminal oxidase complex is the component of the aerobic respiratory chain of E.coli that predominates when cells are grown at high aeration

## Reactions
Hydrogen ion + Oxygen + Ubiquinols => Water + Ubiquinones + Hydrogen ion

## Pathways
Oxidative phosphorylation (PW000919)

## Metabolites
Hydrogen ion; Oxygen; Ubiquinol-1; Ubiquinol-8; Ubiquinone-1; Ubiquinone-8; Water

## Gene Ontology
Component: cell part; membrane; plasma membrane
Function: catalytic activity; cytochrome-c oxidase activity; heme-copper terminal oxidase activity; oxidoreductase activity; oxidoreductase activity, acting on diphenols and related substances as donors; oxidoreductase activity, acting on diphenols and related substances as donors, oxygen as acceptor
Process: cellular metabolic process; electron transport chain; generation of precursor metabolites and energy; metabolic process; mitochondrial electron transport, cytochrome c to oxygen; oxidation reduction; respiratory electron transport chain

Protein: Cytochrome o ubiquinol oxidase subunit 3 (cyoC, PA1319); also called Cytochrome o ubiquinol oxidase subunit III, Ubiquinol oxidase chain C